# SFXN4
Organism: Homo sapiens
Identifier: Q6P4A7
Protein name: Sideroflexin-4

Regulation collected from pathway and interaction resources:
- MYC (Myc proto-oncogene protein) activates SFXN4 [SPIKE; PMID 17093053]
- FOXP3 (Forkhead box protein P3) regulates transcription of SFXN4 [HTRIdb; PMID 20554955]

Intercellular roles and location: intracellular, transmembrane